APOBEC3G: innate immunity interactions
Curated in InnateDB. Organism: Homo sapiens.

- Complex of 3 interactors (physical association). anti tag coimmunoprecipitation, epithelial cell, embryonic kidney cell line, PMID 22791714
- MOV10 interacts with APOBEC3G (physical association). anti tag coimmunoprecipitation, epithelial cell, embryonic kidney cell line, PMID 22791714